SBK2 (Homo sapiens): relations recorded in HumanCyc
These relations were computed from reaction records, so a cited paper may support only one of the underlying steps.

SBK2 catalyses a step that follows the step catalysed by OGA [PMID 11788610].